A lipid-related gene of Mus musculus (LIPID MAPS Proteome Database).

EC Number: 3.6.3.1
Catalytic Activity: ATP + H(2)O + phospholipid(Side 1) = ADP + phosphate + phospholipid(Side 2).
Function: Catalytic component of a P4-ATPase flippase complex which catalyzes the hydrolysis of ATP coupled to the transport of aminophospholipids from the outer to the inner leaflet of various membranes and ensures the maintenance of asymmetric distribution of phospholipids. Phospholipid translocation seems also to be implicated in vesicle formation and in uptake of lipid signaling molecules (By similarity). {ECO:0000250}.
Similarity: Belongs to the cation transport ATPase (P-type) (TC 3.A.3) family. Type IV subfamily. {ECO:0000305}.
Subcellular Location: Cell membrane {ECO:0000250}; Multi-pass membrane protein {ECO:0000250}. Endoplasmic reticulum membrane {ECO:0000250}. Note=Exit from the endoplasmic reticulum requires the presence of TMEM30A. {ECO:0000250}.
Subunit: Component of a P4-ATPase flippase complex which consists of a catalytic alpha subunit and an accessory beta subunit. {ECO:0000250}.
Tissue Specificity: Found in testis and in white adipose tissue. Also detected in fetal tissues. {ECO:0000269 PubMed:11074018}.
Reactome pathways: Ion channel transport; Ion transport by P-type ATPases; Transmembrane transport of small molecules
GO function: ATP binding (IEA); cation-transporting ATPase activity (IEA); magnesium ion binding (IEA); phospholipid-translocating ATPase activity (IEA)
GO component: endoplasmic reticulum (IEA); integral component of membrane (IEA); plasma membrane (IEA)
Domains: ATPase_P-typ_transduc_dom_A; Cation_transp_P_typ_ATPase; HAD-like domain; P-type ATPase, cytoplasmic domain N; P-type ATPase, phosphorylation site; P-type ATPase, subfamily IV

The entry described above is Atp10a, ATPase, class V, type 10A (Mus musculus).